Organism: Mus musculus

Receptors in cell-cell communication lists:
1. Lrp1 (Prolow-density lipoprotein receptor-related protein 1): listed by Baccin 2020, Cain 2020, CellTalkDB, ConnectomeDB2025, LIANA mouse consensus, NicheNet v1, Skelly 2018; inferred from the human pair; ecm ligand; curators' verdict: correct; PMID 10514495, 32694578, 10514490
2. A0A0R4J0I9: listed by OmniPath ligrecextra; stimulation; PMID 10514495
3. Itgam (Integrin alpha-M): listed by NicheNet v1; predicted
4. Par1: listed by Yuzwa 2016

Ligand: Mmp13
Protein name: Collagenase 3